# Sulfamethazine Drug Metabolism Action Pathway (SMP0143785, PW145453)

Organism: Homo sapiens
Category: Metabolite Pathway / Drug Action

## Compounds and other labels in the diagram
Sulfamethazine